MNXR202634: reaction in the MetaNetX namespace

Reaction: 5-amino-2-oxopentanoate (MNXM1714) + glycine (MNXM29) = glyoxylate (MNXM69) + L-ornithine (MNXM741175)
Mass and charge balanced.

The same reaction in each source database:
- Rhea 77331: L-ornithine + glyoxylate = 5-amino-2-oxopentanoate + glycine
